Reaction: 1alpha,25-dihydroxyvitamin D2 (MNXM737660) [side 1] = 1alpha,25-dihydroxyvitamin D2 (MNXM737660) [side 2]
Mass and charge balanced. Transport between compartments.

The same reaction in each source database:
- BiGG: 1-alpha,25-Dihydroxyvitamin D2 [extracellular] = 1-alpha,25-Dihydroxyvitamin D2 [cytosol]
- BiGG: 1-alpha,25-Dihydroxyvitamin D2 [cytosol] = 1-alpha,25-Dihydroxyvitamin D2 [mitochondrion]
- BiGG: 1-alpha,25-Dihydroxyvitamin D2 [model boundary] = 1-alpha,25-Dihydroxyvitamin D2 [extracellular]
- VMH: 1-alpha,25-Dihydroxyvitamin D2 [cytosol] => 1-alpha,25-Dihydroxyvitamin D2 [extracellular]
- VMH: 1-alpha,25-Dihydroxyvitamin D2 [mitochondrion] => 1-alpha,25-Dihydroxyvitamin D2 [cytosol]

Names: EX 1a25dhvitd2(e)

Source identifiers: BiGG 1A25HVITD2t, BiGG 1A25HVITD2tm, BiGG EX_1a25dhvitd2_e, VMH 1A25HVITD2t, VMH 1A25HVITD2tm
MetaNetX MNXR156308
